O-antigen biosynthetic gene cluster from Escherichia coli (MIBiG BGC0000790)

Organism: Escherichia coli (NCBI taxon 562)
Biosynthetic class: saccharide
Locus: EF027106.1
Annotation: completeness unknown, quality questionable.

Compounds
- O-antigen

Genes, in cluster order
- rfbB (ABK27313.1; 294 aa, + strand): RfbB. predicted role: biosynthetic, additional; domain order NAD_binding_4
- rfbA (ABK27314.1; 290 aa, + strand): RfbA. predicted role: biosynthetic, additional; domains NTP_transf_3
- wbtA (ABK27315.1; 135 aa, + strand): WbtA
- wbtB (ABK27316.1; 177 aa, + strand): WbtB
- wbtC (ABK27317.1; 368 aa, + strand): WbtC. predicted role: biosynthetic, additional; domain order Aminotran_5
- wzx (ABK27318.1; 421 aa, + strand): Wzx. predicted role: biosynthetic, additional; domains Polysacc_synt
- wbtD (ABK27319.1; 328 aa, + strand): WbtD. predicted role: biosynthetic, additional; domains Glycos_transf_2
- wbtE (ABK27320.1; 296 aa, + strand): WbtE. predicted role: biosynthetic, additional; domains Glycos_transf_2
- wzy (ABK27321.1; 382 aa, + strand): Wzy
- wbtF (ABK27322.1; 363 aa, + strand): WbtF. predicted role: biosynthetic, additional; domains Glycos_transf_1
- rfpB (ABK27323.1; 373 aa, + strand): RfpB. predicted role: biosynthetic, additional; domains Glycos_transf_1
- galE (ABK27324.1; 342 aa, + strand): GalE. predicted role: biosynthetic, additional; domain order NAD_binding_4

References: url:https://ci.nii.ac.jp/naid/110006968014/